Ppa2 (MGI:MGI:1922026)
GO-CAM causal activity model. Organism: Mus musculus.

Annotated activities:
- Ppa2 has protein serine/threonine phosphatase activity [PMID 16129705]
Other statements:
- Ppa2 (located in mitochondrion (part of brain)) [PMID 14651853]
- Ppa2 (located in mitochondrion (part of heart)) [PMID 14651853]
- Ppa2 (located in mitochondrion (part of liver)) [PMID 14651853]
- Ppa2 (located in mitochondrion (part of metanephros)) [PMID 14651853]
- Ppa2 (located in mitochondrion) [PMID 18614015]